EXOC8 (exocyst complex component 8)
Signalling relations curated in SPIKE. Organism: Homo sapiens.

- Interacts with: PCM1 (IP) [PMID 16189514]; CCDC85B (Y2H) [PMID 16189514]; EXOC5 (IP) [PMID 16713569]; BLOC1S6 (IP) [PMID 16189514]; KRT20 (IP) [PMID 16189514]; KRT15 (IP) [PMID 16189514]; KRT18 (IP) [PMID 16189514]; KRT19 (IP) [PMID 16189514]; USHBP1 (IP) [PMID 16713569]; HGS (IP) [PMID 16189514, 16713569]; TADA2A (IP) [PMID 16189514]